Reaction: H2O + BRL42715 <-> Substituted beta-amino acid (SABIO-RK)
MetaNetX Reaction: MNXR129632

Stenotrophomonas maltophilia: beta-lactamase (EC 3.5.2.6).
  BRL42715 + H2O => Substituted beta-amino acid; rate law Michaelis-Menten; recombinant; pH 7, 25 °C; concentration(BRL42715) 6e-05 to 0.006 M, kcat/Km(BRL42715) 2.8e+05 M^-1 s^-1, kcat 170 ± 10 s^-1, Km(BRL42715) 0.0006 ± 7e-05 M
  H2O + BRL42715 => Substituted beta-amino acid; rate law Michaelis-Menten; recombinant; pH 7, 25 °C; concentration(BRL42715) 2.4e-05 to 0.0024 M, kcat 210 ± 10 s^-1, Km(BRL42715) 0.00024 ± 2e-05 M